hsa-miR-6786-3p
Homo sapiens, miRTarBase

Content: experimentally tested microRNA to target interactions; genes are those of the organism named

Weak evidence from HITS-CLIP, PMID 23313552 (1):
RAB33B

Weak evidence from HITS-CLIP, PMID 23824327 (4):
MAPK1, FAHD1, KRTAP5-9, LRRC55

Weak evidence from HITS-CLIP, PMID 28735896 (1):
MRNIP

Weak evidence from PAR-CLIP, PMID 22012620 (2):
AR OPRL1

Weak evidence from PAR-CLIP, PMID 22100165 (5):
FOXD4L4, ABI2, FOXD4, FOXD4L5, FOXD4L1

Weak evidence from PAR-CLIP, PMID 23446348 (2):
- FANCA (FA complementation group A)
- VMA22 (vacuolar ATPase assembly factor VMA22)

Weak evidence from PAR-CLIP, PMID 23592263 (3):
GNAS MICAL2 SLC7A5

Weak evidence from PAR-CLIP, PMID 26701625 (4):
ARHGAP35 MLX NFIC LMNB2

Weak evidence from PAR-CLIP, PMID 27292025 (1):
RNF126
